Reaction: D-galactose + Monogalactosyldiacylglycerol (1-(9Z,12Z,15Z)-octadecatrienoyl,2-(4Z,7Z,10Z)-hexadecatrienoyl, 18:3(9Z,12Z,15Z)/16:3(4Z,7Z,10Z)) = Digalactosyldiacylglycerol (1-(9Z,12Z,15Z)-octadecatrienoyl,2-(4Z,7Z,10Z)-hexadecatrienoyl, 18:3(9Z,12Z,15Z)/16:3(4Z,7Z,10Z)) + H2O
Not balanced or not checked.
Compounds:
- D-galactose (MNXM1108176; chebi:4139), C6H12O6, charge 0, SMILES OC[C@H]1OC(O)[C@H](O)[C@@H](O)[C@H]1O
- Monogalactosyldiacylglycerol (1-(9Z,12Z,15Z)-octadecatrienoyl,2-(4Z,7Z,10Z)-hexadecatrienoyl, 18:3(9Z,12Z,15Z)/16:3(4Z,7Z,10Z)) (MNXM146294; biggM:mgdg1839Z12Z15Z1634Z7Z10Z)
- Digalactosyldiacylglycerol (1-(9Z,12Z,15Z)-octadecatrienoyl,2-(4Z,7Z,10Z)-hexadecatrienoyl, 18:3(9Z,12Z,15Z)/16:3(4Z,7Z,10Z)) (MNXM146277; biggM:dgdg1839Z12Z15Z1634Z7Z10Z)
- H2O (WATER; mnx:WATER), H2O, charge 0, SMILES [H]O[H]

The same reaction in each source database:
- ModelSEED: H2O + Digalactosyldiacylglycerol (1-(9Z,12Z,15Z)-octadecatrienoyl,2-(4Z,7Z,10Z)-hexadecatrienoyl, 18:3(9Z,12Z,15Z)/16:3(4Z,7Z,10Z)) = Galactose + Monogalactosyldiacylglycerol (1-(9Z,12Z,15Z)-octadecatrienoyl,2-(4Z,7Z,10Z)-hexadecatrienoyl, 18:3(9Z,12Z,15Z)/16:3(4Z,7Z,10Z))

Names: digalactosyl-diacylglycerol galactohydrolase (18:3(9Z,12Z,15Z)/16:3(4Z,7Z,10Z)); R_DGDGGH1839Z12Z15Z1634Z7Z10Z

Source identifiers: ModelSEED rxn34911
MetaNetX MNXR180765
